Text mining of the figure suggests these Homo sapiens genes: CYP1A2, CYP2E1, CYP3A4

Caption: Transcriptional, metabolomic co-enrichment of linoleic acid metabolic pathways
Paper: Integrative Analyses Reveal the Physiological and Molecular Role of Prohexadione Calcium in Regulating Salt Tolerance in Rice. Rui Deng, et al. Int J Mol Sci. 2024 Aug;25(16). PMC11354818, F14
Pathway figure: Integrative Analyses Reveal the Physiological and Molecular Role of Prohexadione Calcium in Regulating Salt Tolerance in Rice
